Prkn (parkin RBR E3 ubiquitin protein ligase)
Mus musculus, UbiBrowser, known E3 ligase substrates

E3 family: RING

Substrates (6):
- Ranbp2 (RAN binding protein 2): PMID 22199232
- Prkn (parkin RBR E3 ubiquitin protein ligase): PMID 22199232
- Vdac3 (voltage-dependent anion channel 3): PMID 30763678
- Fis1 (fission, mitochondrial 1): PMID 29809156
- Gpr37 (G protein-coupled receptor 37): PMID 22199232
- Aimp2 (aminoacyl tRNA synthetase complex-interacting multifunctional protein 2): PMID 22199232
